# ADP-ribose diphosphatase
KEGG ortholog K13988
Symbol: NUDT9
EC: 3.6.1.13

[Reactions catalysed]
  ADP-ribose + H2O <=> AMP + D-Ribose 5-phosphate (R01054)

[Pathways]
  Purine metabolism (map00230)
  Metabolic pathways (map01100)

[Functional classification]
  Enzymes > 3. Hydrolases > 3.6  Acting on acid anhydrides > 3.6.1  In phosphorus-containing anhydrides > 3.6.1.13  ADP-ribose diphosphatase

[Genes in model organisms]
  Homo sapiens (human): NUDT9
  Mus musculus (house mouse): Nudt9
  Drosophila melanogaster (fruit fly): CG4098
  Caenorhabditis elegans (nematode): ndx-6
  Rattus norvegicus (rat): Nudt9
  Danio rerio (zebrafish): nudt9

[Cross-references]
  GO: 0047631

[References]
  Perraud AL et al. NUDT9, a member of the Nudix hydrolase family, is an evolutionarily conserved mitochondrial ADP-ribose pyrophosphatase. J Biol Chem 278:1794-801 (2003) doi:10.1074/jbc.M205601200
